Data on one enzyme class from the literature (BRENDA)

Natural substrates and products:
- ATP + [TruE2]-(L-amino acyl-L-cysteine) -> ADP + phosphate + [TruE2]-(1S,4R)-2-(C-substituted-aminomethyl)-4-acyl-2-thiazoline; uncultured Prochloron sp. 06037A [McIntosh 2010b]

Substrates and products:
- presence of ATP is absolutely required. During the course of the reaction, ATP is hydrolyzed to ADP; uncultured Prochloron sp. 06037A [McIntosh 2010a]
- ATP + [PatEalpha]-(L-amino acyl-L-cysteine) -> ADP + phosphate + [PatEalpha]-(1S,4R)-2-(C-substituted-aminomethyl)-4-acyl-2-thiazoline; uncultured Prochloron sp. 06037A [McIntosh 2010b]
- ATP + [PatEDm]-(L-amino acyl-L-cysteine) -> ADP + phosphate + [PatEDm]-(1S,4R)-2-(C-substituted-aminomethyl)-4-acyl-2-thiazoline; uncultured Prochloron sp. 06037A [McIntosh 2010b]
- ATP + [TruE2]-L-amino acyl-L-cysteine -> ADP + phosphate + [TruE2]-(1S,4R)-2-(C-substituted-aminomethyl)-4-acyl-2-thiazoline; uncultured Prochloron sp. 06037A [McIntosh 2010a]
- ATP + [TruE4]-(L-amino acyl-L-cysteine) -> ADP + phosphate + [TruE4]-(1S,4R)-2-(C-substituted-aminomethyl)-4-acyl-2-thiazoline; uncultured Prochloron sp. 06037A [McIntosh 2010b]
- ATP + [TruE4]-L-amino acyl-L-cysteine -> ADP + phosphate + [TruE4]-(1S,4R)-2-(C-substituted-aminomethyl)-4-acyl-2-thiazoline; uncultured Prochloron sp. 06037A [McIntosh 2010a]

Metals and ions:
- Mg2+ (minimum Mg2+ concentration that supports catalysis is 1 mM); uncultured Prochloron sp. 06037A [McIntosh 2010a]
- Zn2+ (binding stoichiometry of the enzyme-metal complex is about 1 mol of Zn per mol of enzyme); uncultured Prochloron sp. 06037A [McIntosh 2010a]

Activators (+):
- dithiothreitol (presence is absolutely required); uncultured Prochloron sp. 06037A [McIntosh 2010a]

Inhibitors (-):
- AEBSF (complete inhibition at 10 mM); uncultured Prochloron sp. 06037A [McIntosh 2010a]
- PMSF (1 mM, strong inhibition); uncultured Prochloron sp. 06037A [McIntosh 2010a]

KM:
- 0.001 mM for [TruE2]-L-amino acyl-L-cysteine (pH 8.0, 34°C); uncultured Prochloron sp. 06037A [McIntosh 2010a]

kcat:
- a TruE2 turnover number of about 0.8 per enzyme and min, or a heterocycle turnover number of about 1.6 per enzyme and min is calculated, pH 8.0, 34°C; uncultured Prochloron sp. 06037A [McIntosh 2010a]

Function:
- physiological function (during biosynthesis, the leader sequence, which PatA cleaves, is required in cis for modification by PatD); uncultured Prochloron sp. 06037A [McIntosh 2010a]

Cloning:
- expression in Escherichia coli; uncultured Prochloron sp. 06037A [McIntosh 2010a]

Enzyme: EC 6.2.2.3: thiazoline synthase.
Protein:
- truD (B2KYG8); uncultured Prochloron sp. 06037A [McIntosh 2010a, McIntosh 2010b]
Names used:
- TruD; uncultured Prochloron sp. 06037A [McIntosh 2010a, McIntosh 2010b]

References:
[McIntosh 2010a] McIntosh, J.A.; Schmidt, E.W. Marine molecular machines heterocyclization in cyanobactin biosynthesis (2010), ChemBioChem, 11, 1413-1421 .
[McIntosh 2010b] McIntosh, J.A.; Donia, M.S.; Schmidt, E.W. Insights into heterocyclization from two highly similar enzymes (2010), J. Am. Chem. Soc., 132, 4089-4091 .